acylceramide biosynthesis and processing

Organisms with evidence: Homo sapiens
Source: MetaCyc
The source copy stores no step order; order and directions below are inferred from shared metabolites.

Identifier: PWY-8042
Pathway class: Sphingolipid Biosynthesis
Expected taxonomic range: Eukaryota

Reactions in order:
1. an ultra-long-chain fatty acyl-CoA + H2O => an ultra-long-chain fatty acid + coenzyme A + H+ (EC 3.1.2.-; RXN-23033)
   enzyme: Acyl-coenzyme A thioesterase 9, mitochondrial, gene not recorded
2. an ultra-long-chain fatty acid + a reduced [NADPH-hemoprotein reductase] + oxygen => an ultra-long-chain ω-hydroxy fatty acid + an oxidized [NADPH-hemoprotein reductase] + H2O (EC 1.14.14.177; RXN-20389)
   enzyme: ultra-long-chain fatty acid ω-hydroxylase [Homo sapiens], encoded by CYP4F22 (Q6NT55); located in endoplasmic reticulum membrane, endoplasmic reticulum
3. an ultra-long-chain ω-hydroxy fatty acid + ATP + coenzyme A => an ultra-long-chain ω-hydroxy fatty acyl-CoA + AMP + diphosphate (EC 6.2.1.M34; RXN-20390)
   enzyme: ultra-long-chain omega-hydroxy fatty acyl-CoA synthetase, gene not recorded
4. an ultra-long-chain ω-hydroxy fatty acyl-CoA + a sphingoid base => an ultra-long-chain ω-hydroxyceramide + coenzyme A + H+ (EC 2.3.1.298; RXN-20395)
   enzyme: very-long-chain ω-hydroxyceramide synthase [Homo sapiens], encoded by CERS3 (Q8IU89); located in nuclear membrane, endoplasmic reticulum, nucleus
5. a linoleate-containing triacyl-sn-glycerol + an ultra-long-chain ω-hydroxyceramide => a linoleate-esterified acylceramide + a diacyl-sn-glycerol (EC 2.3.1.296; RXN-20362)
   enzyme: ω-hydroxyceramide transacylase [Homo sapiens], encoded by PNPLA1 (Q8N8W4); located in membrane
6. a linoleate-esterified acylceramide + oxygen => a (9R)-HPODE-acylceramide (EC 1.13.11.61; RXN-23031)
   enzyme: linoleate 12R-lipoxygenase, gene not recorded
7. a (9R)-HPODE-acylceramide => an epoxylated acylceramide (EC 5.4.4.7; RXN-23032)
   enzyme: (9R)-HPODE-acylceramide isomerase, gene not recorded
8. an epoxylated acylceramide + a [protein]-L-glutamine + H2O => a [protein]-ultra-long-chain omega-hydroxyceramide-L-glutamine + (9R,10S,11E,13R)-9(10)-epoxy-13-hydroxyoctadec-11-enoate + ammonium (RXN-23034)
   enzyme: transglutaminase 1, gene not recorded

Genes (3): CYP4F22, CERS3, PNPLA1
